Compound: Papyramine
KEGG compound C12238

## Properties
- Formula: C18H23NO4
- Exact mass: 317.1627
- Mol weight: 317.38

## Cross-references
- PubChem: 14383
- KNApSAcK: C00024426
- NIKKAJI: J661.698D
